Pathway figure: Diagram for the roles of Paxillin in mammalian oocytes
Paper: Paxillin mediates ARP2-dependent actin assembly for spindle migration in mammalian oocyte meiosis. Yue Wang, et al. Biol Direct. 2026;21(NA). PMC13173712, F6

Caption: The diagram for the roles of Paxillin in mammalian oocytes. Paxillin does not affect GV breakdown in both mouse and porcine oocytes, which functions differently among different species; and Paxillin regulates spindle migration via N-WASP-Arp2/3 signaling pathway, and further leads to the failure of polar body extrusion and impairs asymmetric division in mammalian oocytes
